# beta-lactamase class A IMI
KEGG ortholog K19316
Symbol: blaIMI
EC: 3.5.2.6

Pathways
  beta-Lactam resistance (map01501)

Modules
  Carbapenem resistance (M00851)

Functional classification
  KEGG Orthology (KO) > Brite Hierarchies > Protein families: signaling and cellular processes > Antimicrobial resistance genes
  Enzymes > 3. Hydrolases > 3.5  Acting on carbon-nitrogen bonds, other than peptide bonds > 3.5.2  In cyclic amides > 3.5.2.6  beta-lactamase
  Antimicrobial resistance genes > Gene variants > beta-Lactamase genes > Class A [MT]
  Antimicrobial resistance: KEGG signatures [br01600.html] > Signature KOs for antimicrobial resistance

Cross-references
  COG: COG2367
  GO: 0008800

References
  Rasmussen BA et al. Characterization of IMI-1 beta-lactamase, a class A carbapenem-hydrolyzing enzyme from Enterobacter cloacae. Antimicrob Agents Chemother 40:2080-6 (1996) PMID:8878585
